Synthesis of IP2, IP, and Ins in the cytosol

Organism: Homo sapiens
Source: Reactome R-HSA-1855183; GO: inositol phosphate metabolic process (GO:0043647)

Part of: Inositol phosphate metabolism

Inositol phosphates IP2, IP and the six-carbon cyclic alcohol inositol (Ins) are produced by various phosphatases and the inositol-3-phosphate synthase 1 (ISYNA1) (Ju et al. 2004, Ohnishi et al. 2007, Irvine & Schell 2001, Bunney & Katan 2010).
PMID: 15024000, 11331907, 17068342, 20414202

Steps, following the curated links (steps without a link are placed after those that make their inputs):

Step 1. I(1,3,4)P3 is dephosphorylated to I(3,4)P2 by INPP1 in the cytosol
Inositol polyphosphate 1-phosphatase (INPP1) dephosphorylates inositol 1,3,4-trisphosphate (I(1,3,4)P3) to inositol 3,4-bisphosphate (I(3,4)P2) (York et al. 1993).
Equation: H2O + I(1,3,4)P3 → I(3,4)P2 + Pi
Takes place in: cytosol
Catalysed by: INPP1:Mg2+, inositol-1,3,4-trisphosphate 1-phosphatase activity (EC 3.1.3)
Where:
  I(1,3,4)P3 = 1D-myo-inositol 1,3,4-trisphosphate(6-)
  I(3,4)P2 = 1D-myo-inositol 3,4-biphosphate(4-)
  INPP1:Mg2+ = complex of Mg2+, INPP1
PMID: 8390685
Follows, from another pathway: I(1,3,4,5)P4 is dephosphorylated to I(1,3,4)P3 by INPP5[3]/ITPK1 in the cytosol (in Synthesis of IP3 and IP4 in the cytosol); I(1,3,4,5)P4 is dephosphorylated to I(1,3,4)P3 by INPP5B at the plasma membrane (in Synthesis of IP3 and IP4 in the cytosol); I(1,3,4,6)P4 is dephosphorylated to I(1,3,4)P3 by ITPK1 in the cytosol (in Synthesis of IP3 and IP4 in the cytosol)
Leads to: step 2

Step 2. I(3,4)P2 is dephosphorylated to I3P by INPP4A/B in the cytosol
Type I (INPP4A) and type II inositol-3,4-bisphosphate 4-phosphatase (INPP4B) dephosphorylate inositol 3,4-bisphosphate (I(3,4)P2) to inositol 3-phosphate (I3P) (Norris et al. 1995, Norris et al. 1997).
Equation: I(3,4)P2 + H2O → I3P + Pi
Takes place in: cytosol
Catalysed by: INPP4A/B, inositol-3,4-bisphosphate 4-phosphatase activity (EC 3.1.3)
Where:
  I3P = 1D-myo-inositol 3-phosphate(2-)
  INPP4A/B = any of INPP4A, INPP4B
PMID: 7608176, 9295334
Leads to: step 4

Step 3. Glc6P is isomerised to I3P by ISYNA1 in the cytosol
Inositol-3-phosphate synthase 1 (ISYNA1) aka hIPS isomerises glucose 6-phosphate (Glc6P) to inositol 3-phosphate (I3P) (Ju et al. 2004).
Equation: Glc6P → I3P
Takes place in: cytosol
Catalysed by: ISYNA1:NAD+, inositol-3-phosphate synthase activity (EC 5.5.1.4)
Where:
  Glc6P = D-glucopyranose 6-phosphate(2-)
  ISYNA1:NAD+ = complex of ISYNA1, NAD
PMID: 15024000
Leads to: step 4

Step 4. I3P is dephosphorylated to Ins by IMPA1/2 in the cytosol
Inositol monophosphatase 1 (IMPA1) and 2 (IMPA2) homodimers dephosphorylate inositol 3-phosphate (I3P) to inositol (Ins). In vitro, IMPA1 and 2 differ in their pH optima and IMPA1 has a significantly greater activity on IP4 than does IMPA2 (Ohnishi et al. 2007).
Equation: I3P + H2O → Ins + Pi
Takes place in: cytosol
Catalysed by: IMPA1/2, inositol monophosphate 3-phosphatase activity (EC 3.1.3.25)
Where:
  Ins = myo-inositol
  IMPA1/2 = any of IMPA1 dimer, IMPA2 dimer
  IMPA1 dimer = complex of 2 IMPA1:Mg2+
  IMPA1:Mg2+ = complex of Mg2+, IMPA1
  IMPA2 dimer = complex of 2 IMPA2:Mg2+
  IMPA2:Mg2+ = complex of Mg2+, IMPA2
PMID: 17068342
Leads to: step 5

Step 5. MIOX oxidises Ins to GlcA
Inositol oxidase (MIOX) catalyses the oxidation of inositol (Ins) to glucuronic acid (GlcA). MIOX binds two Fe2+ ions as cofactor (Arner et al. 2004, Thorsell et al. 2008).
Equation: O2 + Ins → GlcA + H2O + H+
Takes place in: cytosol
Catalysed by: MIOX:2xFe2+, inositol oxygenase activity (EC 1.13.99.1)
Where:
  GlcA = D-glucopyranuronate
  MIOX:2xFe2+ = complex of MIOX, 2 Fe2+
PMID: 18364358, 15504367

Step 6. I(1,4,5)P3 is dephosphorylated to I(1,4)P2 by INPP5(4) in the cytosol
A group of inositol phosphatases dephosphorylate inositol 1,4,5-trisphosphate (I(1,4,5)P3) to inositol 1,4-bisphosphate (I(1,4)P2). The group of inositol phosphatases involved are: inositol polyphosphate 5-phosphatase OCRL-1 (OCRL), phosphatidylinositol 4,5-bisphosphate 5-phosphatase A (INPP5J), and synaptic inositol-1,4,5-trisphosphate 5-phosphatase 1 (SYNJ1).
The following lists the above proteins with their corresponding literature references: OCRL (Zhang et al. 1995, Zhang et al. 1998, Schmid et al. 2004); INPP5J (Mochizuki & Thompson 1999); SYNJ1 (Schmid et al. 2004).
Equation: IP3 + H2O → I(1,4)P2 + Pi
Takes place in: cytosol
Catalysed by: INPP5(4), inositol-1,4,5-trisphosphate 5-phosphatase activity (EC 3.1.3.56)
Where:
  IP3 = 1D-myo-inositol 1,4,5-trisphosphate(6-)
  I(1,4)P2 = 1D-myo-inositol 1,4-bisphosphate(4-)
  INPP5(4) = any of OCRL, INPP5J, SYNJ1
PMID: 10593988, 15474001, 7761412, 9430698
Follows, from another pathway: Active PLCG1 hydrolyses PIP2 (in Role of phospholipids in phagocytosis); PI(4,5)P2 is hydrolysed to I(1,4,5)P3 and DAG by cytosolic PLC[2] at the plasma membrane (in Synthesis of IP3 and IP4 in the cytosol); PI(4,5)P2 is hydrolysed to I(1,4,5)P3 and DAG by tethered PLC[1] at the plasma membrane (in Synthesis of IP3 and IP4 in the cytosol); PL(C)D4:3xCa2+ hydrolse PI(4,5)P2 to I(1,4,5)P3 and DAG at the ER membrane (in Synthesis of IP3 and IP4 in the cytosol); I(1,3,4,5)P4 is dephosphorylated to I(1,4,5)P3 by PTEN in the cytosol (in Synthesis of IP3 and IP4 in the cytosol); I(1,4,5)P3 transports from the ER lumen to the cytosol (in IPs transport between ER lumen and cytosol)
Leads to: step 10

Step 7. MTMR7 binds MTMR9
MTMR7 binds to MTMR9, an enzymatically inactive myotubularin family member, which results in increased enzymatic activity of MTMR7. Almost all MTMR7 in the cell is present in the complex with MTMR9 (Mochizuki and Majerus 2003).
Equation: MTMR9 + MTMR7 → MTMR7:MTMR9
Takes place in: cytosol
Catalysed by: MTMR9, phosphatase activator activity
Where:
  MTMR7:MTMR9 = complex of MTMR9, MTMR7
PMID: 12890864
Leads to: step 8

Step 8. I(1,3)P2 is dephosphorylated into I1P by MTMR7:MTMR9
Formation of a complex with MTMR9 results in 2- to 5-fold increase in MTMR7 inositol-1,3-bisphosphate 3-phosphatase catalytic activity (Mochizuki and Majerus 2003).
Equation: I(1,3)P2 + H2O → Pi + I1P
Takes place in: cytosol
Catalysed by: MTMR7:MTMR9, inositol bisphosphate phosphatase activity (active unit: MTMR9) (EC 3.1.3)
Where:
  I(1,3)P2 = 1D-myo-inositol 1,3-biphosphate(4-)
  I1P = 1D-myo-inositol 1-phosphate(2-)
PMID: 12890864

Step 9. I(1,4,5)P3 is dephosphorylated to I(1,4)P2 by INPP5A/B at the plasma membrane
Type I inositol-1,4,5-trisphosphate 5-phosphatase (INPP5A) and the Type II phosphatase (INPP5B) are isoprenylated to the plasma membrane and act as a lipid anchor. Here they dephosphorylate inositol 1,4,5-trisphosphate (I(1,4,5)P3) to inositol 1,4-bisphosphate I(1,4)P2. ).
The following lists the above proteins with their corresponding literature references: INPP5A (Laxminarayan et al. 1994); INPP5B (Jefferson & Majerus 1995, Ross et al. 1991, Schmid et al. 2004).
Equation: IP3 + H2O → I(1,4)P2 + Pi
Takes place in: cytosol
Catalysed by: INPP5A/B [plasma membrane], inositol-1,4,5-trisphosphate 5-phosphatase activity (EC 3.1.3.56)
Where:
  INPP5A/B = any of INPP5A, INPP5B(1-990)
PMID: 7721860, 15474001, 1718960, 8006039
Follows, from another pathway: Active PLCG1 hydrolyses PIP2 (in Role of phospholipids in phagocytosis); PI(4,5)P2 is hydrolysed to I(1,4,5)P3 and DAG by cytosolic PLC[2] at the plasma membrane (in Synthesis of IP3 and IP4 in the cytosol); PI(4,5)P2 is hydrolysed to I(1,4,5)P3 and DAG by tethered PLC[1] at the plasma membrane (in Synthesis of IP3 and IP4 in the cytosol); PL(C)D4:3xCa2+ hydrolse PI(4,5)P2 to I(1,4,5)P3 and DAG at the ER membrane (in Synthesis of IP3 and IP4 in the cytosol); I(1,3,4,5)P4 is dephosphorylated to I(1,4,5)P3 by PTEN in the cytosol (in Synthesis of IP3 and IP4 in the cytosol); I(1,4,5)P3 transports from the ER lumen to the cytosol (in IPs transport between ER lumen and cytosol)
Leads to: step 10

Step 10. I(1,4)P2 is dephosphorylated to I4P by INPP1 in the cytosol
Inositol polyphosphate 1-phosphatase (INPP1) dephosphorylates inositol 1,4-bisphosphate (I(1,4)P2) to inositol 4-phosphate (I4P) (York et al. 1993).
Equation: I(1,4)P2 + H2O → Pi + I4P
Takes place in: cytosol
Catalysed by: INPP1:Mg2+, inositol-1,4-bisphosphate 1-phosphatase activity (EC 3.1.3.57)
Where:
  I4P = 1D-myo-inositol 4-phosphate(2-)
PMID: 8390685
Leads to: step 11

Step 11. I4P is dephosphorylated to Ins by IMPA1/2 in the cytosol
Inositol monophosphatase 1 (IMPA1) and 2 (IMPA2) homodimers dephosphorylate inositol 4-phosphate (I4P) to inositol (Ins). In vitro, IMPA1 and 2 differ in their pH optima and IMPA1 has a significantly greater activity on IP4 than does IMPA2 (Ohnishi et al. 2007).
Equation: I4P + H2O → Ins + Pi
Takes place in: cytosol
Catalysed by: IMPA1/2, inositol monophosphate 4-phosphatase activity (EC 3.1.3.25)
PMID: 17068342

Step 12. I(1,3,4)P3 is dephosphorylated to I(1,3)P2 by INPP4A/B in the cytosol
Type I (INPP4A) and type II inositol-3,4-bisphosphate 4-phosphatase (INPP4B) dephosphorylate inositol 1,3,4-trisphosphate (I(1,3,4)P3) to inositol 1,3-bisphosphate (I(1,3)P2) (Norris et al. 1995, Norris et al. 1997).
Equation: H2O + I(1,3,4)P3 → I(1,3)P2 + Pi
Takes place in: cytosol
Catalysed by: INPP4A/B, inositol-1,3,4-trisphosphate 4-phosphatase activity (EC 3.1.3)
PMID: 7608176, 9295334
Follows, from another pathway: I(1,3,4,5)P4 is dephosphorylated to I(1,3,4)P3 by INPP5[3]/ITPK1 in the cytosol (in Synthesis of IP3 and IP4 in the cytosol); I(1,3,4,5)P4 is dephosphorylated to I(1,3,4)P3 by INPP5B at the plasma membrane (in Synthesis of IP3 and IP4 in the cytosol); I(1,3,4,6)P4 is dephosphorylated to I(1,3,4)P3 by ITPK1 in the cytosol (in Synthesis of IP3 and IP4 in the cytosol)

Step 13. I(1,3)P2 is dephosphorylated into I1P by MTMR7
MTMR7 dephosphorylates inositol-1,3-bisphosphate, I(1,3)P2, acting as an inositol-1,3-bisphosphate 3-phosphatase (Mochizuki and Majerus 2003).
Equation: I(1,3)P2 + H2O → Pi + I1P
Takes place in: cytosol
Catalysed by: MTMR7, inositol bisphosphate phosphatase activity (EC 3.1.3)
PMID: 12890864

Step 14. I1P is dephosphorylated to Ins by IMPA1/2 in the cytosol
Inositol monophosphatase 1 (IMPA1) and 2 (IMPA2) homodimers dephosphorylate inositol 1-phosphate (I1P) to inositol (Ins). In vitro, IMPA1 and 2 differ in their pH optima and IMPA1 has a significantly greater activity on IP4 than does IMPA2 (McAllister et al. 1992, Ohnishi et al. 2007).
Equation: H2O + I1P → Ins + Pi
Takes place in: cytosol
Catalysed by: IMPA1/2, inositol monophosphate 1-phosphatase activity (EC 3.1.3.25)
PMID: 17068342, 1377913

Genes (14): IMPA1, IMPA2, INPP1, INPP4A, INPP4B, INPP5A, INPP5B, INPP5J, ISYNA1, MIOX, MTMR7, MTMR9, OCRL, SYNJ1